MNXR186887: reaction in the MetaNetX namespace

Reaction: (7Z,10Z,13Z,16Z,19Z)-docosapentaenoyl-CoA + RH = a (7Z,10Z,13Z,16Z,19Z)-docosapentaenoyl-containing glycerolipid + CoA
Not balanced or not checked.
Compounds:
- (7Z,10Z,13Z,16Z,19Z)-docosapentaenoyl-CoA (MNXM1104511; chebi:73870), C43H64N7O17P3S, charge -4, SMILES CC/C=C\C/C=C\C/C=C\C/C=C\C/C=C\CCCCCC(=O)SCCNC(=O)CCNC(=O)[C@H](O)C(C)(C)COP(=O)([O-])OP(=O)([O-])OC[C@H]1O[C@@H](N2C=NC3=C2N=CN=C3N)[C@H](O)[C@@H]1OP(=O)([O-])[O-]
- RH (MNXM730255; seedM:cpd11855), *, charge 0, SMILES [*]
- a (7Z,10Z,13Z,16Z,19Z)-docosapentaenoyl-containing glycerolipid (MNXM146705; chebi:88266), C22H33O*, charge 0, SMILES [*]C(=O)CCCCC/C=C\C/C=C\C/C=C\C/C=C\C/C=C\CC
- CoA (MNXM727276; chebi:57287), C21H32N7O16P3S, charge -4, SMILES CC(C)(COP(=O)([O-])OP(=O)([O-])OC[C@H]1O[C@@H](N2C=NC3=C2N=CN=C3N)[C@H](O)[C@@H]1OP(=O)([O-])[O-])[C@@H](O)C(=O)NCCC(=O)NCCS

The same reaction in each source database:
- ModelSEED rxn46458: RH + (7Z,10Z,13Z,16Z,19Z)-Docosapentaenoyl-CoA = CoA + CPD-17354
